Caption: Phosphate transport in the intestine. (A) Transcellular transport: transcellular phosphate (Pi) absorption depends on a secondary active transport mechanism that involves the concentration gradient of Na⁺ from the gut lumen to the enterocyte cytoplasm created by the activity of Na⁺/K⁺ ATPase located at the serosal (basolateral) side. The apical transporter that is mainly involved in this process is NaPi-IIb. However, since its Km has been reported to be as low as 10–50 μM, NaPi-IIb is assumed to function effectively only at very low luminal phosphate concentrations. Depicted are the Na/Pi contransporter (NaPi-II) on the apical cell membrane and the Na⁺/K⁺ ATPase and Xpr1 (potential phosphate exit pathway) on the basolateral cell membrane. (B) Paracellular transport: paracellular phosphate absorption is its movement across the tight junctions between intestinal epithelial cells and is thought to occur via the electrochemical potential and the chemical gradient from the luminal to the serosal side of the gastrointestinal wall. It is hypothesized that both the negative electrical gradient of the lumen (blue arrow) and the positive chemical gradient (red arrow) through the intercellular spaces, directed from the luminal toward the serosal side, promote phosphate absorption
Paper: Mechanism of reduced intestinal phosphate absorption by tenapanor: a hypothesis. Takeshi Nakanishi, et al. Clin Kidney J. 2026 Jan;19(1). PMC12766451, F2
Pathway figure: Phosphate transport in the intestine
